Candidate Homo sapiens genes, from OCR of the figure and alias matching: FUT1, PDGFA, PDGFB, PDGFC, TNF, TIMP1, PDGFD, TGFB1

Caption: Alcohol mediated Hepatotoxicity. Hepatotoxicity caused by increased production of ROS; due to alcohol damages antioxidant defenses and mitochondrial function as well as structure. It leads to liver inflammation, fibrosis and steatosis. Cellular responses, which are sturdily involved in Kupffer cell may also activated due to action of ROS which contribute to an increase of inflammatory responses, resulting liver injury. Furthermore, activated Kupffer cells release ROS and cytokines that are crucial for HSC activation and inducing the pro-fibrogenic pathway.
Paper: Role of Natural Phenolics in Hepatoprotection: A Mechanistic Review and Analysis of Regulatory Network of Associated Genes. Priyanka Saha, et al. Front Pharmacol. 2019;10:509. PMC6543890, F9
Pathway figure: Alcohol mediated Hepatotoxicity
